ABI2 (abl-interactor 2)
Signalling relations curated in SPIKE. Organism: Homo sapiens.

Interacts with: IFT20 (Y2H) [PMID 16189514]; VCL (IP) [PMID 16189514]; NCK2 (IP) [PMID 16189514, 16713569]; ADAM19 (Y2H) [PMID 12463424]; KRT20 (IP) [PMID 16189514]; SH3KBP1 (IP) [PMID 16189514]; ADAM29 (Y2H) [PMID 12463424]; ADAM22 (IP) [PMID 12463424, 16189514]; KRT15 (IP) [PMID 16189514]; PCM1 (IP) [PMID 16189514]; KRT19 (IP) [PMID 16189514]; WASHC3 (Y2H) [PMID 16189514]; IFT54 (Y2H) [PMID 17145710]; ABL1 (IP) [PMID 17101133]; SNAP23 (IP) [PMID 16189514]